Aqueous humor
Organism: Homo sapiens
Source: Exocarta, tissue

Members (8):
ANXA1, ANXA2, ANXA5, EMILIN1, FLOT1, GAPDH, MYOC, PPIB